Pathway: acetyl-CoA biosynthesis
Organism: Pseudomonas putida (strain ATCC 47054 / DSM 6125 / CFBP 8728 / NCIMB 11950 / KT2440)

Class: Metabolic intermediate biosynthesis

Sub-pathway: acetyl-CoA from acetate
Step 2 of 2: Phosphate acetyltransferase, gene pta (PP_0774), UniProt Q88PS4, EC 2.3.1.8
  acetyl-CoA + phosphate = acetyl phosphate + CoA [RHEA:19521]
  Location: Cytoplasm
  Function: Involved in acetate metabolism.
